Increase, Mis-timed ecdysone receptor-responsive nuclear receptor cascade leads to Decrease, Circulating ecdysis triggering hormone
Key event relationship 3641, AOP-Wiki
Upstream event: Increase, Mis-timed ecdysone receptor-responsive nuclear receptor cascade
Downstream event: Decrease, Circulating ecdysis triggering hormone

Part of:
- Ecdysone receptor hyperactivation leading to mortality via mis-timed activation of nuclear receptor cascade (AOP 342)